linoleoyl-lipid Delta9 conjugase
EC 1.14.19.14
Class: Oxidoreductases > Acting on paired donors, with incorporation or reduction of molecular oxygen > With oxidation of a pair of donors resulting in the reduction of O2 to two molecules of water
Systematic name: linoleoyl-lipid,reduced acceptor:oxygen 8,11-allylic oxidase (8E,10E-forming)

## Reaction
* a linoleoyl-[glycerolipid] + reduced acceptor + O2 = an (8E,10E,12Z)-octadeca-8,10,12-trienoyl-[glycerolipid] + acceptor + 2 H2O

## Substrates
* linoleoyl-[glycerolipid]; reduced acceptor; O2

## Products
* (8E,10E,12Z)-octadeca-8,10,12-trienoyl-[glycerolipid]; acceptor; H2O

## Comment
* The enzyme, characterized from the plant Calendula officinalis, converts a single cis double bond at position 9 of fatty acids incorporated into glycerolipids into two conjugated trans double bonds at positions 8 and 10.

## Orthologs
* linoleoyl-lipid Delta9 conjugase (FADX, K21708)

## History
* EC 1.14.19.14 created 2015

## References
* Qiu X et al. Identification and analysis of a gene from Calendula officinalis encoding a fatty acid conjugase. Plant Physiol 125:847-55 (2001) PMID:11161042
* Cahoon EB et al. Formation of conjugated delta8,delta10-double bonds by delta12-oleic-acid desaturase-related enzymes: biosynthetic origin of calendic acid. J Biol Chem 276:2637-43 (2001) PMID:11067856
